# PRPF4B
Type: protein
Organism: Homo sapiens
Identifier: Q13523
Protein name: Serine/threonine-protein kinase PRP4 homolog

Targets:
- PRPF4B up-regulates ELK1 by phosphorylation at Thr417. PMID 10799319
- PRPF4B down-regulates KLF13 by phosphorylation. PMID 17513757